Nicotinate and nicotinamide metabolism (pathway)

ModelSEED model template for Gram-negative bacteria, version 7. Each reaction is followed by the functional roles that bring it into a model.

H2O + NAD <=> H+ + Nicotinamide + ADPribose (rxn00075; gapfilling)
  requires: Nicotine adenine dinucleotide glycohydrolase (NADGH) (EC 3.2.2.5)
H2O + Nicotinamide => NH3 + Niacin (rxn00938; conditional)
  requires: Nicotinamidase (EC 3.5.1.19)
H2O + NADP + Niacin <=> NADPH + H+ + 6-Hydroxynicotinate (rxn01261; conditional)
H2O + O2 + 6-Hydroxynicotinate => H2O2 + 2,6-Dihydroxynicotinate (rxn04998; conditional)
H2O + O2 + 2,6-Dihydroxynicotinate => CO2 + Formate + H+ + Maleamate (rxn07773; gapfilling)
NH3 + Maleate <=> H2O + Maleamate (rxn02523; conditional)
  requires: Maleamate amidohydrolase, NicF (EC 3.5.1.107)
H2O + N-Formyl maleamic acid <=> Formate + H+ + Maleamate (rxn12748; conditional)
  requires: N-formylmaleamate deformylase, NicD (EC 3.5.1.106)
H2O + NAD => AMP + 2 H+ + Nicotinamide ribonucleotide (rxn00076; conditional)
  requires: NADH pyrophosphatase (EC 3.6.1.22) OR NADH pyrophosphatase (EC 3.6.1.22), decaps 5'-NAD modified RNA
ATP + Nicotinamide ribonucleotide => NAD + PPi (rxn00105; conditional)
  requires: Nicotinate-nucleotide adenylyltransferase (EC 2.7.7.18) OR Nicotinamide-nucleotide adenylyltransferase, NadM family (EC 2.7.7.1) OR Nicotinamide-nucleotide adenylyltransferase, NadR family (EC 2.7.7.1) OR Nicotinamide-nucleotide adenylyltransferase (EC 2.7.7.1)
ATP + NAD <=> NADP + ADP + H+ (rxn00077; conditional)
  requires: NAD kinase (EC 2.7.1.23) OR NAD kinase (EC 2.7.1.23) homolog
NAD + NADPH => NADH + NADP (rxn00083; conditional)
  requires: Soluble pyridine nucleotide transhydrogenase (EC 1.6.1.1) OR (NAD(P) transhydrogenase alpha subunit (EC 1.6.1.2) AND NAD(P) transhydrogenase subunit beta (EC 1.6.1.2) AND NAD(P) transhydrogenase C-domain of subunit alpha (EC 1.6.1.2) AND NAD(P) transhydrogenase N-domain of subunit alpha (EC 1.6.1.2))
H2O + NADP => NAD + Phosphate (rxn00088; conditional)
H2O + NADP <=> Nicotinamide + ADPribose 2'-phosphate (rxn00089; conditional)
S-Adenosyl-L-methionine + Nicotinamide <=> S-Adenosyl-homocysteine + 1-Methylnicotinamide (rxn00939; conditional)
H2O + O2 + 1-Methylnicotinamide => H2O2 + H+ + 1-Methyl-4-pyridone-3-carboximide (rxn11592; conditional)
2,3-Dimethylmalate <=> Pyruvate + Propionate (rxn00987; conditional)
2,3-Dimethylmalate <=> H2O + Dimethylmaleic acid (rxn02202; conditional)
Methylitaconate <=> Dimethylmaleic acid (rxn02204; conditional)
H2O + O2 + H+ + (S)-6-Hydroxynicotine => H2O2 + 6-Hydroxypseudooxynicotine (rxn02292; conditional)
O2 + 2 6-Hydroxypseudooxynicotine => 2 2,6-Dihydroxypseudooxynicotine (rxn07345; conditional)
H2O + 2,6-Dihydroxypseudooxynicotine <=> H+ + 2,6-Dihydroxypyridine + 4-Methylaminobutyrate (rxn07346; conditional)
NADH + O2 + H+ + 2,6-Dihydroxypyridine => H2O + NAD + 2,3,6-Trihydroxypyridine (rxn02881; conditional)
O2 + 2,3,6-Trihydroxypyridine => CO2 + H+ + Maleamate (rxn07739; gapfilling)
H2O + O2 + H+ + (R)-6-Hydroxynicotine => H2O2 + 6-Hydroxypseudooxynicotine (rxn04956; conditional)
2 H2O + 1,4,5,6-Tetrahydro-6-oxonicotinate <=> NH3 + 2-Formylglutarate (rxn07774; conditional)
NADH + H+ + 2-Formylglutarate <=> NAD + (S)-2-(Hydroxymethyl)glutarate (rxn07775; conditional)
(S)-2-(Hydroxymethyl)glutarate <=> H2O + 2-Methyleneglutarate (rxn07776; gapfilling)
2-Methyleneglutarate <=> Methylitaconate (rxn02756; conditional)
ATP + NH3 + Deamido-NAD => NAD + PPi + AMP + 2 H+ (rxn00138; conditional)
  requires: NAD synthetase (EC 6.3.1.5)
H2O + ATP + L-Glutamine + Deamido-NAD => NAD + PPi + AMP + L-Glutamate + 2 H+ (rxn00190; conditional)
  requires: Glutamine amidotransferase chain of NAD synthetase
O2 + L-Aspartate => H2O2 + H+ + Iminoaspartate (rxn00338; conditional)
  requires: L-aspartate oxidase (EC 1.4.3.16)
Glycerone-phosphate + Iminoaspartate => 2 H2O + Phosphate + Quinolinate (rxn02988; conditional)
  requires: Quinolinate synthetase (EC 4.1.99.-) OR Quinolinate synthetase (EC 2.5.1.72)
H+ + PRPP + Quinolinate => CO2 + PPi + Nicotinate ribonucleotide (rxn02402; conditional)
  requires: Quinolinate phosphoribosyltransferase [decarboxylating] (EC 2.4.2.19)
H2O + ATP + PRPP + Niacin => ADP + Phosphate + PPi + H+ + Nicotinate ribonucleotide (rxn08981; gapfilling)
  requires: Nicotinate phosphoribosyltransferase (EC 2.4.2.11) AND Nicotinate phosphoribosyltransferase (EC 6.3.4.21)
PPi + Nicotinate ribonucleotide <=> PRPP + Niacin (rxn01265; conditional)
  requires: Nicotinate phosphoribosyltransferase (EC 2.4.2.11) OR Nicotinate phosphoribosyltransferase (EC 6.3.4.21)
S-Adenosyl-L-methionine + Niacin <=> S-Adenosyl-homocysteine + Gynesine (rxn01262; conditional)
H2O + Nicotinamide ribonucleotide <=> H+ + ribose-5-phosphate + Nicotinamide (rxn00940; conditional)
PPi + Nicotinamide ribonucleotide <=> PRPP + Nicotinamide (rxn00941; conditional)
  requires: Nicotinamide phosphoribosyltransferase (EC 2.4.2.12)
Phosphate + N-Ribosylnicotinamide <=> H+ + Nicotinamide + Ribose 1-phosphate (rxn01646; conditional)
  requires: Purine nucleoside phosphorylase (EC 2.4.2.1) OR N-Ribosylnicotinamide phosphorylase (EC 2.4.2.1)
Phosphate + Nicotinate D-ribonucleoside <=> H+ + Niacin + Ribose 1-phosphate (rxn01647; conditional)
  requires: Purine nucleoside phosphorylase (EC 2.4.2.1)
Niacin + 1-Methylpyrrolinium => CO2 + Nicotine (rxn02053; gapfilling)
H2O + N-Ribosylnicotinamide <=> H+ + D-Ribose + Nicotinamide (rxn00942; conditional)
H2O + Nicotinamide ribonucleotide <=> NH3 + Nicotinate ribonucleotide (rxn01669; conditional)
  requires: nicotinamide-nucleotide amidase (EC 3.5.1.42)
ATP + Nicotinate ribonucleotide <=> PPi + Deamido-NAD (rxn02155; conditional)
  requires: Nicotinate-nucleotide adenylyltransferase (EC 2.7.7.18)
H2O + Deamido-NAD <=> AMP + 2 H+ + Nicotinate ribonucleotide (rxn02154; conditional)
H2O + Nicotinate ribonucleotide => Phosphate + Nicotinate D-ribonucleoside (rxn02400; conditional)
  requires: 5'-nucleotidase (EC 3.1.3.5) OR 5-nucleotidase SurE (EC 3.1.3.5) OR Exopolyphosphatase (EC 3.6.1.11)
ADP + H+ + Nicotinate ribonucleotide <=> ATP + Nicotinate D-ribonucleoside (rxn02401; conditional)
H2O + Nicotinamide ribonucleotide => Phosphate + N-Ribosylnicotinamide (rxn01670; conditional)
  requires: 5'-nucleotidase (EC 3.1.3.5) OR NMN phosphatase (EC 3.1.3.5) OR 5-nucleotidase SurE (EC 3.1.3.5)
ATP + N-Ribosylnicotinamide => ADP + H+ + Nicotinamide ribonucleotide (rxn01671; conditional)
  requires: Ribosylnicotinamide kinase (EC 2.7.1.22) OR Ribosylnicotinamide kinase, eukaryotic (EC 2.7.1.22)
NADP + L-Aspartate => NADPH + 2 H+ + Iminoaspartate (rxn05117; conditional)
  requires: L-Aspartate dehydrogenase (EC 1.4.1.21)
NAD + L-Aspartate => NADH + 2 H+ + Iminoaspartate (rxn05119; conditional)
  requires: L-Aspartate dehydrogenase (EC 1.4.1.21)
2 H+ + 6-Hydroxynicotinate + Reducedferredoxin <=> 1,4,5,6-Tetrahydro-6-oxonicotinate + Oxidizedferredoxin (rxn06329; conditional)
2,6-Dihydroxypseudooxynicotine <=> H2O + H+ + 2,6-Dihydroxy-N-methylmyosmine (rxn07737; gapfilling)
H2O + O2 + 1-Methylnicotinamide => H2O2 + H+ + N'-Methyl-2-pyridone-5-carboxamide (rxn11917; conditional)
ATP + Glycine + Niacin => PPi + AMP + 2 H+ + Nicotinurate (rxn11953; gapfilling)
2 O2 + 2 2,3,6-Trihydroxypyridine => 2 H2O2 + 2 H+ + Blue pigment (rxn12015; gapfilling)
NADH + O2 + 2 H+ + 6-Hydroxynicotinate => H2O + NAD + CO2 + 2,5-Dihydroxypyridine (rxn12746; conditional)
  requires: 6-hydroxynicotinate 3-monooxygenase, NicC (EC 1.14.13.114)
O2 + 2,5-Dihydroxypyridine => H+ + N-Formyl maleamic acid (rxn12749; conditional)
  requires: 2,5-dihydroxypyridine 5,6-dioxygenase, NicX (EC 1.13.11.9)